Reaction: Cholesterol + Stearoyl-CoA <-> Coenzyme A + Cholesteryl stearate (SABIO-RK)

Homo sapiens: sterol O-acyltransferase (EC 2.3.1.26), SOAT1 (P35610). Source: Structural basis for catalysis and substrate specificity of human ACAT1 (PMID 32433614).
  - Stearoyl-CoA + Cholesterol => Cholesteryl stearate + Coenzyme A; rate law Michaelis-Menten; recombinant; 22 °C; concentration(Cholesterol) 0.012 M, Km(Stearoyl-CoA) 5.03e-05 ± 1.11e-05 M, Vmax 1.547e-06 ± 1.717e-07 mol s^-1 g^-1, concentration(Stearoyl-CoA) 0 to 8e-05 M, concentration(unknown compound) 0.06 mg/ml